UDP-D-glucose(2-) (Homo sapiens): relations recorded in Recon X
The pairs below are inferred automatically from reactions and complexes. Any citations are for those, not for the pair itself.

UDP-D-glucose(2-) is produced from UDP-D-galactose(2-) [PMID 11117433, 12923184]; UTP(4-) [PMID 5348606, 5427280, 8631325, 9119383]; alpha-D-glucose 1-phosphate(2-) [PMID 9119383, 12923184].
UDP-D-glucose(2-) is used to produce D-glucosyl-N-acylsphingosine [PMID 8643456]; UDP(3-) [PMID 8280060, 8602861, 8643456, 9346895, 9691087, 9857012 and 8 more]; UDP-D-galactose(2-) [PMID 10993714, 11117433, 12923184]; UDP-alpha-D-glucuronate(3-) [PMID 9296457, 9737970, 15044486]; UTP(4-) [PMID 9119383]; alpha-D-glucose 1-phosphate(2-) [PMID 1315502, 2822037, 2848456, 3001038, 4403504, 7532398 and 9 more]; dolichyl beta-D-glucosyl phosphate [PMID 8280060, 10359825]; uridine 5'-monophosphate(2-) [PMID 1315502, 2822037, 2848456, 3001038, 4403504, 7532398 and 11 more].
UDP-D-glucose(2-) reacts with D-galactopyranose 1-phosphate [PMID 10993714]; Diphosphate [PMID 9119383]; N-acylsphingosine [PMID 8643456, 14662772, 15799713, 23290777]; alpha-D-galactose 1-phosphate(2-) [PMID 12923184]; dolichyl phosphate(2-) [PMID 8280060, 10359825].